MNXR198885: reaction in the MetaNetX namespace

Reaction: L-aspartate (MNXM1364497) + ubiquinone-8 (MNXM1368798) = iminosuccinate (MNXM1370456) + ubiquinol-8 (MNXM191)
Mass and charge balanced.

The same reaction in each source database:
- Rhea 28683: ubiquinone-8 + L-aspartate = iminosuccinate + ubiquinol-8
